MNXR153119: Benzylsuccinate CoA-transferase

Reaction: succinyl-CoA (MNXM1104774) + Benzylsuccinate (MNXM732988) = succinate (MNXM25) + Benzylsuccinyl-CoA (MNXM733506)
Not balanced or not checked.
Compounds:
- succinyl-CoA (MNXM1104774; chebi:57292), C25H35N7O19P3S, charge -5, SMILES CC(C)(COP(=O)([O-])OP(=O)([O-])OC[C@H]1O[C@@H](N2C=NC3=C2N=CN=C3N)[C@H](O)[C@@H]1OP(=O)([O-])[O-])[C@@H](O)C(=O)NCCC(=O)NCCSC(=O)CCC(=O)[O-]
- Benzylsuccinate (MNXM732988; biggM:bzsucc)
- succinate (MNXM25; chebi:30031), C4H4O4, charge -2, SMILES O=C([O-])CCC(=O)[O-]
- Benzylsuccinyl-CoA (MNXM733506; biggM:bzsuccoa)
EC numbers: 2.8.3.15 (succinyl-CoA:(R)-benzylsuccinate CoA-transferase)

The same reaction in each source database:
- BiGG BZSCT (Benzylsuccinate CoA-transferase): Succinate + Benzylsuccinyl-CoA = Succinyl-CoA + Benzylsuccinate
